Organism: Synechocystis sp. (strain ATCC 27184 / PCC 6803 / Kazusa)

Member: 15-cis-phytoene synthase, gene crtB (slr1255), UniProt P37294, EC 2.5.1.32
  2 (2E,6E,10E)-geranylgeranyl diphosphate => 15-cis-phytoene + 2 diphosphate [RHEA:34475] PMID:8018713
  2 (2E,6E,10E)-geranylgeranyl diphosphate => (1R,2R,3R)-prephytoene diphosphate + diphosphate [RHEA:22296] PMID:8018713
  (1R,2R,3R)-prephytoene diphosphate => 15-cis-phytoene + diphosphate [RHEA:34479] PMID:8018713
  Cofactors: ATP, Mn(2+), Mg(2+)
  Function: Involved in the biosynthesis of carotenoids. Catalyzes the condensation of two molecules of geranylgeranyl diphosphate (GGPP) to give prephytoene diphosphate (PPPP) and the subsequent rearrangement of the cyclopropylcarbinyl intermediate to yield 15-cis-phytoene.

Pathway: phytoene biosynthesis (carotenoid biosynthesis) in Synechocystis sp. (strain ATCC 27184 / PCC 6803 / Kazusa).
